Arsenate Detoxification
Source: PathBank, through Pathway Commons. Organism: Homo sapiens.
Genes (7): AQP7, AQP9, AS3MT, GSTO1, PNP, SLC2A1, SLC2A4
Small molecules (14): (R)-lipoic acid; D-ribofuranose; Ribose-1-arsenate; S-adenosyl-L-homocysteine; S-adenosyl-L-methionine; arsenic acid; arsenite(3-); dihydrolipoic acid; dimethylarsinate; dimethylarsinous acid; glutathione; glutathione disulfide; methylarsonic acid; methylarsonous acid
The pairs below are inferred automatically from reactions and complexes. Any citations are for those, not for the pair itself.

Network:
AS3MT catalyses a step that precedes the step catalysed by GSTO1 [PMID 11511179, 12928150, 15929903, 16407288, 16930657, 22005461 and 2 more].
GSTO1 catalyses a step that precedes the step catalysed by AS3MT [PMID 11511179, 12928150, 16407288, 16930657, 22005461, 22868225 and 5 more].
S-adenosyl-L-methionine is consumed under control of AS3MT.
Each of dimethylarsinate, glutathione is consumed under control of GSTO1.
methylarsonous acid is consumed under control of AS3MT [PMID 22868225, 22955273, 25194983, 25349987, 25997655].
arsenic acid is consumed under control of GSTO1 [PMID 16930657]; PNP [PMID 12928150, 15929903, 19248796].
methylarsonic acid is consumed under control of GSTO1 [PMID 12928150, 15929903, 16930657].
arsenite(3-) is consumed under control of AS3MT [PMID 22005461, 22868225, 22955273, 25194983, 25325836, 25349987].
S-adenosyl-L-methionine is used to produce dimethylarsinate, methylarsonic acid; S-adenosyl-L-homocysteine [PMID 1528988, 1594447, 1847521, 1965190, 2001229, 2403362 and 29 more].
dimethylarsinate is used to produce dimethylarsinous acid.
Each of glutathione, methylarsonic acid is used to produce glutathione disulfide, methylarsonous acid.
Each of Ribose-1-arsenate, dihydrolipoic acid is used to produce (R)-lipoic acid, D-ribofuranose, arsenite(3-).
methylarsonous acid is used to produce S-adenosyl-L-homocysteine, dimethylarsinate.
arsenic acid is used to produce Ribose-1-arsenate, arsenite(3-).
arsenite(3-) is used to produce S-adenosyl-L-homocysteine, methylarsonic acid.
AS3MT controls production of dimethylarsinate [PMID 16407288]; S-adenosyl-L-homocysteine; methylarsonic acid [PMID 22005461, 22868225, 24845704].
GSTO1 controls production of methylarsonous acid [PMID 12928150, 16930657]; dimethylarsinous acid, glutathione disulfide; arsenite(3-) [PMID 16930657].
PNP controls production of Ribose-1-arsenate [PMID 412851, 10649963].
S-adenosyl-L-methionine reacts with arsenite(3-), methylarsonous acid.
glutathione reacts with methylarsonic acid.
Ribose-1-arsenate reacts with dihydrolipoic acid.
Each of AQP7, AQP9, SLC2A1, SLC2A4 controls transport of the chemical arsenic acid.